A lipid-related gene of Rattus norvegicus (LIPID MAPS Proteome Database).

EC Number: 1.1.1.-
Summary: catalyzes the conversion of delta 5-3 beta-hydroxysteroids to delta 4-3-ketosteroids in steroid hormone biosynthesis [RGD, Feb 2006]
Catalytic Activity: 3-beta-hydroxy-Delta(5)-steroid + NADP(+) = 3- oxo-Delta(5)-steroid + NADPH.
Function: The 3-beta-HSD enzymatic system plays a crucial role in the biosynthesis of all classes of hormonal steroids. HSD V can only catalyze the conversion of dihydrotestosterone to 5 alpha- androstanediol in the presence of the cofactor NADPH. Exhibits only 3-ketosteroid reductase activity in the presence of NADPH and does not function as an isomerase.
Pathway: Lipid metabolism; steroid biosynthesis.
Similarity: Belongs to the 3-beta-HSD family
Subcellular Location: Endoplasmic reticulum membrane; Single-pass membrane protein. Mitochondrion membrane; Single-pass membrane protein.
Tissue Specificity: Expressed predominantly in male liver.
KEGG pathways: C19/C18-Steroid hormone biosynthesis, pregnenolone => androstenedione => estrone; Metabolic pathways; Ovarian steroidogenesis; Steroid hormone biosynthesis; Steroid hormone biosynthesis, cholesterol => prognenolone => progesterone
Reactome pathways: Androgen biosynthesis; Glucocorticoid biosynthesis; Metabolism; Metabolism of lipids and lipoproteins; Metabolism of steroid hormones and vitamin D; Mineralocorticoid biosynthesis
GO function: 3-beta-hydroxy-delta5-steroid dehydrogenase activity (IDA); NAD binding (IDA); steroid binding (IDA); steroid dehydrogenase activity (TAS)
GO process: progesterone metabolic process (IDA); regulation of steroid biosynthetic process (IDA); steroid biosynthetic process (IDA)
GO component: endoplasmic reticulum (IEA); integral component of membrane (IEA); intracellular membrane-bounded organelle (IDA); mitochondrion (IEA)
Domains: 3-beta hydroxysteroid dehydrogenase/isomerase; NAD(P)-binding domain

The entry described above is Hsd3b5, hydroxy-delta-5-steroid dehydrogenase, 3 beta- and steroid delta-isomerase 5 (Rattus norvegicus).